ABH and Lewis epitopes biosynthesis from type 2 precursor disaccharide
Source: HumanCyc, through Pathway Commons. Organism: Homo sapiens.
The pairs below are inferred automatically from reactions and complexes. Any citations are for those, not for the pair itself.

Relations between its molecules:
ABO catalyses a step that precedes the step catalysed by FUT3 [PMID 1977660, 2121736, 11421346, 12198488, 12424536, 12493760].
B4GALT1 catalyses a step that precedes the step catalysed by FUT1 [PMID 2118655, 12763019]; FUT3 [PMID 8240337, 11947697, 12763019, 35508452]; FUT6 [PMID 1339443, 12763019]; FUT9 [PMID 10386598, 12763019]; ST3GAL3 [PMID 8333853, 12763019]; ST3GAL4 [PMID 7901202, 9857011, 12763019]; ST8SIA2 [PMID 9857011, 12763019].
B4GALT2 catalyses a step that precedes the step catalysed by FUT1 [PMID 2118655, 9405390]; FUT3 [PMID 8240337, 9405390, 35508452]; FUT6 [PMID 1339443, 9405390]; FUT9 [PMID 9405390, 10386598]; ST3GAL3 [PMID 8333853, 9405390]; ST3GAL4 [PMID 7901202, 9405390]; ST8SIA2 [PMID 9405390].
B4GALT3 catalyses a step that precedes the step catalysed by FUT1 [PMID 2118655, 9405390]; FUT3 [PMID 8240337, 9405390]; FUT6 [PMID 1339443, 9405390]; FUT9 [PMID 9405390, 10386598]; ST3GAL3 [PMID 8333853, 9405390]; ST3GAL4 [PMID 7901202, 9405390]; ST8SIA2 [PMID 9405390].
FUT1 catalyses a step that precedes the step catalysed by ABO [PMID 2118655, 2121736, 2333095, 8631849, 9226185, 9299444 and 4 more]; FUT3 [PMID 1977660, 2118655]; FUT9 [PMID 2118655, 10386598].
FUT5 catalyses a step that precedes the step catalysed by CHST1 [PMID 10049591, 11819805].
FUT6 catalyses a step that precedes the step catalysed by CHST1 [PMID 1339443, 10049591].
ST3GAL3 catalyses a step that precedes the step catalysed by FUT5 [PMID 1520296, 1740457, 1977660, 8207002, 8288606, 8333853 and 5 more]; FUT6 [PMID 1339443, 1520296, 1740457, 1977660, 8207002, 8288606 and 5 more].
ST3GAL4 catalyses a step that precedes the step catalysed by FUT5 [PMID 1520296, 1740457, 1977660, 7901202, 8207002, 8288606 and 6 more]; FUT6 [PMID 1339443, 1520296, 1740457, 1977660, 7901202, 8207002 and 6 more].
ST8SIA2 catalyses a step that precedes the step catalysed by FUT5 [PMID 11819805]; FUT6 [PMID 1339443].
beta-D-galactosyl-(1->4)-N-acetyl-beta-D-glucosaminyl group is consumed under control of FUT1 [PMID 2118655]; FUT3 [PMID 8240337]; FUT6 [PMID 1339443]; FUT9 [PMID 10386598]; ST3GAL3 [PMID 8333853]; ST3GAL4 [PMID 7901202]; ST8SIA2.
GDP-beta-L-fucose(2-) is consumed under control of FUT1 [PMID 2118655, 7876235, 9226185, 9299444, 18685093]; FUT3 [PMID 1520296, 1740457, 1977660, 7650030, 8207002, 8240337 and 5 more]; FUT5 [PMID 1520296, 1702034, 1716630, 1740457, 1977660, 8207002 and 5 more]; FUT6 [PMID 1339443, 1520296, 1740457, 1977660, 8207002, 20965272 and 1 more]; FUT9 [PMID 1702034, 1716630, 1740457, 10386598, 12107078, 19088067].
CMP-N-acetyl-beta-neuraminate(2-) is consumed under control of ST3GAL3 [PMID 1606358, 8288606, 8333853, 8611500, 8920913, 9822625 and 13 more]; ST3GAL4 [PMID 7901202, 8288606, 8333853, 8611500, 8920913, 9822625 and 6 more]; ST8SIA2 [PMID 7559389, 8631981, 9199191, 9826427, 11279095].
3'-phosphonato-5'-adenylyl sulfate(4-) is consumed under control of CHST1 [PMID 8991509, 9405439, 9639683, 9714738, 10049591, 12403612].
N-acetyl-beta-D-glucosaminide is consumed under control of B4GALT1 [PMID 12763019]; B4GALT2, B4GALT3 [PMID 9405390].
alpha-Neup5Ac-(2->3)-beta-D-Galp-(1->4)-[alpha-L-Fucp-(1->3)]-D-GlcpNAc is consumed under control of CHST1 [PMID 10049591].
UDP-alpha-D-galactose(2-) is consumed under control of B4GALT1 [PMID 806951, 1714903, 9597550, 9857011, 10935626, 11419947 and 7 more]; B4GALT2, B4GALT3 [PMID 1714903, 9405390, 9597550, 11588157, 11901181, 15939404 and 1 more].
UDP-N-acetyl-alpha-D-galactosamine(2-) is consumed under control of ABO [PMID 2121736].
beta-D-galactosyl-(1->4)-N-acetyl-beta-D-glucosaminyl group is used to produce beta-D-galactosyl-(1->4)-[alpha-L-fucosyl-(1->3)]-N-acetyl-beta-D-glucosaminide, cytidine 5'-monophosphate(2-).
GDP-beta-L-fucose(2-) is used to produce beta-D-galactosyl-(1->4)-[alpha-L-fucosyl-(1->3)]-N-acetyl-beta-D-glucosaminide; alpha-Neup5Ac-(2->3)-beta-D-Galp-(1->4)-[alpha-L-Fucp-(1->3)]-D-GlcpNAc [PMID 1520296, 1740457, 1977660, 8207002, 20965272, 21978830].
CMP-N-acetyl-beta-neuraminate(2-) is used to produce cytidine 5'-monophosphate(2-) [PMID 2373995, 7559389, 7901202, 8027041, 8288606, 8333853 and 36 more].
3'-phosphonato-5'-adenylyl sulfate(4-) is used to produce adenosine 3',5'-bismonophosphate(4-) [PMID 1147079, 1330860, 1554716, 1588921, 1898735, 1899619 and 116 more].
N-acetyl-beta-D-glucosaminide is used to produce UDP(3-), beta-D-galactosyl-(1->4)-N-acetyl-beta-D-glucosaminyl group.
alpha-Neup5Ac-(2->3)-beta-D-Galp-(1->4)-[alpha-L-Fucp-(1->3)]-D-GlcpNAc is used to produce adenosine 3',5'-bismonophosphate(4-).
UDP-alpha-D-galactose(2-) is used to produce beta-D-galactosyl-(1->4)-N-acetyl-beta-D-glucosaminyl group; UDP(3-) [PMID 806951, 1714903, 2333095, 6156677, 7072193, 8631849 and 31 more].
UDP-N-acetyl-alpha-D-galactosamine(2-) is used to produce UDP(3-).
ABO controls production of UDP(3-) [PMID 2121736, 2333095, 8631849, 10092863, 11421346, 12198488 and 2 more].
B4GALT1 controls production of beta-D-galactosyl-(1->4)-N-acetyl-beta-D-glucosaminyl group [PMID 12763019]; UDP(3-) [PMID 806951, 1714903, 1903938, 3094506, 3144273, 9405390 and 13 more].
Each of B4GALT2, B4GALT3 controls production of beta-D-galactosyl-(1->4)-N-acetyl-beta-D-glucosaminyl group [PMID 9405390]; UDP(3-) [PMID 1714903, 9405390, 9597550, 11588157, 11901181, 17021253].
CHST1 controls production of adenosine 3',5'-bismonophosphate(4-) [PMID 8991509, 9405439, 9639683, 9714738, 10049591, 12403612].
FUT3 controls production of beta-D-galactosyl-(1->4)-[alpha-L-fucosyl-(1->3)]-N-acetyl-beta-D-glucosaminide [PMID 8240337].
FUT5 controls production of alpha-Neup5Ac-(2->3)-beta-D-Galp-(1->4)-[alpha-L-Fucp-(1->3)]-D-GlcpNAc [PMID 1520296, 1740457, 1977660, 8207002, 11819805, 20965272 and 1 more].
FUT6 controls production of beta-D-galactosyl-(1->4)-[alpha-L-fucosyl-(1->3)]-N-acetyl-beta-D-glucosaminide [PMID 1339443]; alpha-Neup5Ac-(2->3)-beta-D-Galp-(1->4)-[alpha-L-Fucp-(1->3)]-D-GlcpNAc [PMID 1339443, 1520296, 1740457, 1977660, 8207002, 20965272 and 1 more].
FUT9 controls production of beta-D-galactosyl-(1->4)-[alpha-L-fucosyl-(1->3)]-N-acetyl-beta-D-glucosaminide [PMID 10386598].
ST3GAL3 controls production of cytidine 5'-monophosphate(2-) [PMID 1606358, 8288606, 8333853, 8611500, 8920913, 9822625 and 9 more].
ST3GAL4 controls production of cytidine 5'-monophosphate(2-) [PMID 7901202, 8288606, 8333853, 8611500, 8920913, 9822625 and 5 more].
ST8SIA2 controls production of cytidine 5'-monophosphate(2-) [PMID 7559389, 8631981, 9199191, 9826427, 11279095].
beta-D-galactosyl-(1->4)-N-acetyl-beta-D-glucosaminyl group reacts with CMP-N-acetyl-beta-neuraminate(2-), GDP-beta-L-fucose(2-).
3'-phosphonato-5'-adenylyl sulfate(4-) reacts with alpha-Neup5Ac-(2->3)-beta-D-Galp-(1->4)-[alpha-L-Fucp-(1->3)]-D-GlcpNAc.
N-acetyl-beta-D-glucosaminide reacts with UDP-alpha-D-galactose(2-).

Genes (13): ABO, B4GALT1, B4GALT2, B4GALT3, CHST1, FUT1, FUT3, FUT5, FUT6, FUT9, ST3GAL3, ST3GAL4, ST8SIA2
Small molecules (12): 3'-phosphonato-5'-adenylyl sulfate(4-); CMP-N-acetyl-beta-neuraminate(2-); GDP-beta-L-fucose(2-); N-acetyl-beta-D-glucosaminide; UDP(3-); UDP-N-acetyl-alpha-D-galactosamine(2-); UDP-alpha-D-galactose(2-); adenosine 3',5'-bismonophosphate(4-); alpha-Neup5Ac-(2->3)-beta-D-Galp-(1->4)-[alpha-L-Fucp-(1->3)]-D-GlcpNAc; beta-D-galactosyl-(1->4)-N-acetyl-beta-D-glucosaminyl group; beta-D-galactosyl-(1->4)-[alpha-L-fucosyl-(1->3)]-N-acetyl-beta-D-glucosaminide; cytidine 5'-monophosphate(2-)